# Peripheral blood
Organism: Homo sapiens
Source: UniProt tissue, tissue

Members (46):
ASXL1, BATF, BCL2A1, CARMIL2, CLECL1P, CPNE1, CPNE2, CPNE3, DNAJC9, FAM53B, FCRL2, G0S2, GPNMB, HECA, HELZ2, HNF4G, IKBKB, KCMF1, LPGAT1, MCF2, MED15, MTMR4, MTSS1, PDE6D, PIK3C2B, PMCH, PROM1, PSD4, PTGDR2, PYDC2, RASSF2, RETN, RIN2, RNF6, RUNX1, SAMSN1, SRPX2, SSBP3, SSUH2, SYNCRIP, TRA, TRAF5, TRB, TUBA3D, USP25, WASF1